(R)-3-[(carboxylmethyl)amino]butanoate (cpd47992) in ModelSEED biochemistry

formula C6H10NO4, charge -1, mass 159.141; SMILES C[C@H](CC(=O)[O-])[NH2+]CC(=O)[O-]; InChIKey VRGLRLBEHJTRMK-SCSAIBSYSA-M

Synonyms: (R)-3-[(carboxylmethyl)amino]butanoic acid

MetaCyc CPD-24899

Formed in:
- H2O + an (R)-3-[(carboxylmethyl)amino]butanoyl-[acp] <=> H+ + ACP + (R)-3-[(carboxylmethyl)amino]butanoate (rxn58101)
- H2O + Glycine + a crotonyl-[acp] <=> 2 H+ + ACP + (R)-3-[(carboxylmethyl)amino]butanoate (rxn58347)
Consumed in:
- 2 O2 + 2 2-Oxoglutarate + (R)-3-[(carboxylmethyl)amino]butanoate => 2 H2O + 3 CO2 + 2 Succinate + (3R)-3-isocyanylbutanoate (rxn58448)
- O2 + 2-Oxoglutarate + (R)-3-[(carboxylmethyl)amino]butanoate => CO2 + Succinate + (R)-3-{[carboxy(hydroxy)methyl]amino}butanoate (rxn60471)